Hmgcs1, 3-hydroxy-3-methylglutaryl-Coenzyme A synthase 1 (Mus musculus)

Lipid-related gene in the LIPID MAPS Proteome Database (LMP000740). Gene ID 208715. UniProt Q8JZK9.

Synonyms: B130032C06Rik
Alternate names: hydroxymethylglutaryl-CoA synthase, cytoplasmic; HMG-CoA synthase; 3-hydroxy-3-methylglutaryl coenzyme A synthase
Map Location: 13 13
EC Number: 2.3.3.10
Catalytic Activity: Acetyl-CoA + H(2)O + acetoacetyl-CoA = (S)-3- hydroxy-3-methylglutaryl-CoA + CoA. {ECO:0000255 PROSITE- ProRule:PRU10116}.
Function: This enzyme condenses acetyl-CoA with acetoacetyl-CoA to form HMG-CoA, which is the substrate for HMG-CoA reductase. {ECO:0000250}.
Pathway: Metabolic intermediate biosynthesis; (R)-mevalonate biosynthesis; (R)-mevalonate from acetyl-CoA: step 2/3.
Similarity: Belongs to the HMG-CoA synthase family. {ECO:0000305}.
Subcellular Location: Cytoplasm {ECO:0000250}.
KEGG pathways: Terpenoid backbone biosynthesis
GO function: drug binding (IEA); hydroxymethylglutaryl-CoA synthase activity (IEA); isomerase activity (IEA); organic acid binding (IEA)
GO process: brain development (IEA); cellular response to cholesterol (IEA); cellular response to follicle-stimulating hormone stimulus (IEA); cholesterol biosynthetic process (IEA); isoprenoid biosynthetic process (IEA); liver development (IEA); male gonad development (IEA); response to acid chemical (IEA); response to drug (IEA); response to lipoprotein particle (IEA); response to low light intensity stimulus (IEA); response to purine-containing compound (IEA); response to tellurium ion (IEA); response to vitamin E (IEA)
GO component: cytosol (IEA); nucleus (IEA); plasma membrane (IEA)
Domains: Hydroxymethylglutaryl-CoA synthase, eukaryotic; Hydroxymethylglutaryl-coenzyme A synthase C-terminal domain; Hydroxymethylglutaryl-coenzyme A synthase, N-terminal; Hydroxymethylglutaryl-coenzyme A synthase, active site; Thiolase-like; Thiolase-like, subgroup